MNXR120981: reaction in the MetaNetX namespace

Reaction: L-glutamate 5-semialdehyde (MNXM1093051) + NH4(+) (MNXM729302) = (2S)-2-amino-5-iminopentanoate (MNXM163957) + H(+) (MNXM1) + H2O (WATER)
Mass and charge balanced.
Compounds:
- L-glutamate 5-semialdehyde (MNXM1093051; chebi:58066), C5H9NO3, charge 0, SMILES [NH3+][C@@H](CCC=O)C(=O)[O-]
- NH4(+) (MNXM729302; chebi:28938), H4N, charge 1, SMILES [H][N+]([H])([H])[H]
- (2S)-2-amino-5-iminopentanoate (MNXM163957; metacycM:CPD-18938), C5H10N2O2, charge 0, SMILES N=CCC[C@H]([NH3+])C(=O)[O-]
- H(+) (MNXM1; mnx:PROTON), H, charge 1, SMILES [H+]
- H2O (WATER; mnx:WATER), H2O, charge 0, SMILES [H]O[H]
EC numbers: 3.5.99

The same reaction in each source database:
- MetaCyc RXN-17533: (2S)-2-amino-5-iminopentanoate + H2O + H+ => L-glutamate 5-semialdehyde + ammonium
- ModelSEED rxn48074: H2O + (2S)-2-amino-5-iminopentanoate = NH3 + L-Glutamate5-semialdehyde
